iCN718: Fatty acid biosynthesis      (hexadecenoic acid; c16:1)
Organism: Acinetobacter baumannii AYE
1 reaction and 8 genes.

1. HEXEACP
   Acetyl-ACP + 7 Malonyl-[acyl-carrier protein] + 13 NADPH → 7 Acyl carrier protein + 7 CO2 + Hexadecenoyl-ACP + 13 NADP+  (cytosol)
   Genes: ABAYE_RS07935 or ABAYE_RS08850 or ABAYE_RS11380 or (ABAYE_RS14915 and ABAYE_RS16180 and ABAYE_RS14690 and ABAYE_RS12850 and ABAYE_RS08270)